MIR34B (microRNA 34b)
Signalling relations curated in SPIKE. Organism: Homo sapiens.

Member of: miR-34 (family)
Upstream: TP53 activates (+) MIR34B by transcription regulation [He 2007, PMID 17554337]
Downstream: MIR34B inhibits (-) MYC by mrna stability [Cannell 2010, PMID 20212154]